# MYEF2 (myelin expression factor 2)

Organism: Homo sapiens
Source: CollecTRI2
Regulator class: DNA-binding transcription factor
Content: signed links from curated resources and from text mining of abstracts (ExTRI2); counts in brackets are statements of an increase or a decrease

Repressed targets (1):
- MBP (myelin basic protein): ExTRI2, GOA (0 up, 4 down); PMID 7539003, 7534248
